Organism: Bos taurus
Source: miRTarBase
Content: experimentally tested microRNA to target interactions; genes are those of the organism named

Repressed targets with strong evidence (1):
- CASP3 (caspase 3): Luciferase reporter assay, Western blotting, qRT-PCR, Flow cytometry; PMID 32983081

microRNA: bta-miR-98
